Possible Homo sapiens genes, matched automatically to the figure's text: IFITM3, PTEN, TYK2, TRIM25, STAT2, STAT1, IRF9, TSC2, MTOR, RHEB, F3, JAK1

Caption: Molecular mechanisms of ZIKV underlying the neuropathogenesis. 1. IFITM3 proteins confers immunity to the ZIKV. However, failure in the expression of this transmembrane protein allows viral replication, cell-fusion and massive vacuolization. 2. ZIKV protein NS5 binds and destroys STAT2 via proteosomal degradation, impeding interferon production. 3. Activated retinoic acid-inducible gene 1 (RIG-1) receptors recognize viral components and induce an antiviral immune response. However, ZIKV manages to inhibit these sensors, conferring resistance to IFN products. 4. Lastly, ZIKV proteins NS4A and NS4B interrupt phosphorylation of AKT at two sites T308 and S473. As a result, ZIKV infection turns out to be a substantial stressor for the Akt pathway, which could have important clinical implications in brain functioning and development. IFITM3, Interferon induced transmembrane protein 3; IFN, Interferon; IRF9, Interferon regulatory factor 9; ISG F3, Interferon-stimulated gene factor 3; JAK1, Janus kinase 1; MAVS, Mitochondrial antiviral-signaling protein; mTOR, Mammalian target of rapamycin; PI3K, Phosphoinositide 3-kinase; PIP2, Phosphatidylinositol 4,5-bisphosphate; PIP3, Phosphatidylinositol (3,4,5)-trisphosphate; PTEN, Phosphatase and tensin homolog; Rheb, Ras homolog enriched in brain; STAT, Signal transducer and activator of transcription; TORC2, Transducer of CREB protein 2; TRIM 25, Tripartite motif-containing protein 25; TSC, Tuberous sclerosis; TYK2, Tyrosine Kinase 2.
Paper: Autoimmune Neurological Conditions Associated With Zika Virus Infection. Yeny Acosta-Ampudia, et al. Front Mol Neurosci. 2018;11:116. PMC5904274, Figure 3
Pathway figure: Molecular mechanisms of ZIKV underlying the neuropathogenesis
